Organism: Bordetella pertussis (strain Tohama I / ATCC BAA-589 / NCTC 13251)

Sub-pathway: lipid IV(A) from (3R)-3-hydroxytetradecanoyl-[acyl-carrier-protein] and UDP-N-acetyl-alpha-D-glucosamine
Step 2 of 6: UDP-3-O-acyl-N-acetylglucosamine deacetylase, gene lpxC (BP3017), UniProt Q7VUQ9, EC 3.5.1.108
  a UDP-3-O-[(3R)-3-hydroxyacyl]-N-acetyl-alpha-D-glucosamine + H2O = a UDP-3-O-[(3R)-3-hydroxyacyl]-alpha-D-glucosamine + acetate [RHEA:67816]
  Cofactors: Zn(2+)
  Function: Catalyzes the hydrolysis of UDP-3-O-myristoyl-N-acetylglucosamine to form UDP-3-O-myristoylglucosamine and acetate, the committed step in lipid A biosynthesis.
  Evidence for the pathway: by sequence model
Step 4 of 6: UDP-2,3-diacylglucosamine hydrolase, gene lpxH (BP1905), UniProt Q7VX99, EC 3.6.1.54
  UDP-2-N,3-O-bis[(3R)-3-hydroxytetradecanoyl]-alpha-D-glucosamine + H2O = 2-N,3-O-bis[(3R)-3-hydroxytetradecanoyl]-alpha-D-glucosaminyl 1-phosphate + UMP + 2 H(+) [RHEA:25213]
  Cofactors: Mn(2+)
  Location: Cell inner membrane; Peripheral membrane protein; Cytoplasmic side
  Function: Hydrolyzes the pyrophosphate bond of UDP-2,3-diacylglucosamine to yield 2,3-diacylglucosamine 1-phosphate (lipid X) and UMP by catalyzing the attack of water at the alpha-P atom. Involved in the biosynthesis of lipid A, a phosphorylated glycolipid that anchors the lipopolysaccharide to the outer membrane of the cell.
  Evidence for the pathway: by sequence model
Step 6 of 6: Tetraacyldisaccharide 4'-kinase, gene lpxK (BP2766), UniProt Q7VVB2, EC 2.7.1.130
  a lipid A disaccharide + ATP = a lipid IVA + ADP + H(+) [RHEA:67840]
  Function: Transfers the gamma-phosphate of ATP to the 4'-position of a tetraacyldisaccharide 1-phosphate intermediate (termed DS-1-P) to form tetraacyldisaccharide 1,4'-bis-phosphate (lipid IVA).
  Evidence for the pathway: by sequence model

Pathway: lipid IV(A) biosynthesis (glycolipid biosynthesis) in Bordetella pertussis (strain Tohama I / ATCC BAA-589 / NCTC 13251).
